Pathway: iron-sulfur cluster biosynthesis
Organism: Escherichia coli (strain 55989 / EAEC)

Class: Cofactor biosynthesis

Member: Cysteine desulfurase IscS, gene iscS (EC55989_2815), UniProt B7LDC2, EC 2.8.1.7
  (sulfur carrier)-H + L-cysteine = (sulfur carrier)-SH + L-alanine [RHEA:43892]
  Cofactors: pyridoxal 5'-phosphate
  Location: Cytoplasm
  Evidence for the pathway: by sequence model
Member: Cysteine desulfuration protein SufE, gene sufE (EC55989_1846), UniProt B7L5N1
  Location: Cytoplasm
  Function: Participates in cysteine desulfuration mediated by SufS. Cysteine desulfuration mobilizes sulfur from L-cysteine to yield L-alanine and constitutes an essential step in sulfur metabolism for biosynthesis of a variety of sulfur-containing biomolecules. Functions as a sulfur acceptor for SufS, by mediating the direct transfer of the sulfur atom from the S-sulfanylcysteine of SufS, an intermediate product of cysteine desulfuration process.
  Evidence for the pathway: by sequence model
Member: Cysteine desulfurase, gene sufS (EC55989_1847), UniProt B7L5N2, EC 2.8.1.7, 4.4.1.16
  (sulfur carrier)-H + L-cysteine = (sulfur carrier)-SH + L-alanine [RHEA:43892]
  L-selenocysteine + AH2 = hydrogenselenide + L-alanine + A + H(+) [RHEA:11632]
  Cofactors: pyridoxal 5'-phosphate
  Location: Cytoplasm
  Function: Cysteine desulfurases mobilize the sulfur from L-cysteine to yield L-alanine, an essential step in sulfur metabolism for biosynthesis of a variety of sulfur-containing biomolecules. Component of the suf operon, which is activated and required under specific conditions such as oxidative stress and iron limitation. Acts as a potent selenocysteine lyase in vitro, that mobilizes selenium from L-selenocysteine. Selenocysteine lyase activity is however unsure in vivo.
  Evidence for the pathway: by sequence model
